Ceramide Metabolism and Signaling in the Regulation of Mitophagy and Cancer Therapy
The Role of Ceramide Metabolism and Signaling in the Regulation of Mitophagy and Cancer Therapy. Megan Sheridan, et al. Cancers (Basel). 2021 May;13(10):2475. PMC8161379, F1

Sphingolipid metabolism pathway. Ceramide acts as the central molecule of the sphingolipid metabolism pathway. Ceramide may be synthesized through either the de novo (blue text and arrows) or the salvage pathway (orange text and arrows). Synthesis of ceramide through the de novo pathway occurs through serine palmitoyltransferase (SPT), 3-ketosphinganine reductase, (dihydro)CerS1-6 (which determine fatty acyl chain length), and finally dihydroceramide desaturase (DES). Ceramide synthesis through the salvage pathway occurs through conversion of sphingosine-1-phosphate by S1P-phosphatase (S1PP) and (dihydro)CerS1-6. Ceramide may be metabolized to produce sphingosine 1-phosphate by ceramidases (CDases) and sphingosine kinase 1/2 (SphK1/2). Sphingosine-1-phosphate can be hydrolyzed by sphingosine 1-phosphate lyase (S1P lyase) to ethanolamine 1-phosphate and C16 fatty aldehyde. Ceramide may also be used as a substrate for the generation of complex sphingolipids via conversion to glucosylceramide (GlcCer) by glucosylceramide synthase (GCS) (green arrows and text). Glucosylceramidase (GlcCDase) and galactosylceramidase (GCDase) (cerebrosides) catalyze conversion of complex sphingolipids back to ceramide. Ceramide may also be used as a substrate for sphingomyelin through sphingomyelin synthase (SMS) or ceramide 1-phosphate through ceramide kinase (CERK). Sphingomyelin can similarly be broken down by sphingomyelinase (SMase) to produce ceramide once again. Created with BioRender.com (accessed on 11 May 2021).

Possible Homo sapiens genes, matched automatically to the figure's text: CER1, DES, SPHK2, SPHK1, SMS, CERK, ACY1
